Reaction: (1R,2R,4S)-Iso-dihydrocarveol <-> (1R,4S)-Iso-dihydrocarvone (SABIO-RK)